Relations of Homo sapiens GH1 in Comparative Toxicogenomics Database, through Pathway Commons
Gene-to-gene relations here were derived automatically, often by joining two papers through a shared chemical. They need not mean that one gene acts on the other.

GH1 catalyses a step that precedes the step catalysed by DIO1 [PMID 16131326, 16935842, 17105838, 17311540, 17324600, 21565810 and 1 more]; DIO2 [PMID 17311540, 17324600, 23397585, 26004626]; DIO3 [PMID 17311540, 17324600, 23397585]; HIF1A [PMID 17311540, 17324600, 22349312]; SLC9A7 [PMID 11279194, 17311540, 17324600].
GH1 changes the state of ALB [PMID 17311540, 17324600, 20039755, 21517007]; BID [PMID 17311540, 17324600, 25888188]; CASP3 [PMID 17311540, 17324600, 29250709, 31885769]; CCL5 [PMID 16225753, 17311540, 17324600]; CCNA1 [PMID 17311540, 17324600, 17698632]; CP [PMID 17242517, 17311540, 17324600]; CXCL8 [PMID 16715183, 17311540, 17324600]; H3-4 [PMID 17311540, 17324600, 17698632]; H4C1 [PMID 17311540, 17324600, 17698632]; H4C11 [PMID 17311540, 17324600, 17698632]; H4C12 [PMID 17311540, 17324600, 17698632]; H4C13 [PMID 17311540, 17324600, 17698632]; H4C14 [PMID 17311540, 17324600, 17698632]; H4C15 [PMID 17311540, 17324600, 17698632]; H4C16 [PMID 17311540, 17324600, 17698632]; H4C2 [PMID 17311540, 17324600, 17698632]; H4C3 [PMID 17311540, 17324600, 17698632]; H4C4 [PMID 17311540, 17324600, 17698632]; H4C5 [PMID 17311540, 17324600, 17698632]; H4C6 [PMID 17311540, 17324600, 17698632]; H4C8 [PMID 17311540, 17324600, 17698632]; H4C9 [PMID 17311540, 17324600, 17698632]; HSPA9 [PMID 17311540, 17324600, 33751715]; IL1B [PMID 17311540, 17324600, 24158569]; ITPR1 [PMID 17311540, 17324600, 33751715].
GH1 changes the state of JAK2 [PMID 9111009, 12748279]; MECP2 [PMID 17311540, 17324600, 17698632]; MTR [PMID 17311540, 17324600, 17477549]; NCOA2 [PMID 17311540, 17324600, 31566444]; NCOR1 [PMID 17311540, 17324600, 22227104]; NCOR2 [PMID 17311540, 17324600, 22227104]; PTGS2 [PMID 17311540, 17324600, 25888188]; PTK2 [PMID 16715183, 17311540, 17324600, 19343037, 20305681, 21237187 and 1 more]; RELA [PMID 17311540, 17324600, 25888188]; RIPK1 [PMID 17311540, 17324600, 24224954]; RXRA [PMID 17311540, 17324600, 31566444]; SERPINA7 [PMID 16478101, 17311540, 17324600, 20804816, 21517007, 27528273]; TBC1D4 [PMID 21559284]; THRA [PMID 17311540, 17324600, 23402801, 24375616, 31566444]; THRB [PMID 17311540, 17324600, 22227104, 23402801, 24375616, 29409039 and 1 more]; TTR [PMID 10631123, 10869457, 16478101, 17311540, 17324600, 18161906 and 9 more]; VDAC1 [PMID 17311540, 17324600, 33751715]; XBP1 [PMID 17311540, 17324600, 27064126].
GH1 controls consumption of caffeine [PMID 11907490]; mephenytoin [PMID 11907490].
GH1 controls expression of BAX [PMID 23851143]; BCL2 [PMID 23851143]; BIRC5 [PMID 23851143]; CDH1 [PMID 23851143]; CDKN2A [PMID 23851143]; EPO [PMID 15161484]; MMP2 [PMID 23851143]; MMP9 [PMID 23851143]; MYC [PMID 23851143]; PLAU [PMID 23851143]; PLAUR [PMID 23851143]; PMAIP1 [PMID 23851143]; TERT [PMID 23851143]; TP53 [PMID 23851143].
GH1 controls production of Thyroxine [PMID 17311540, 17324600]; homocysteine [PMID 17311540, 17324600]; sodium atom [PMID 17311540, 17324600].
GH1 has its expression controlled by PPARG [PMID 35734227].
GH1 has its state changed by ADCYAP1 [PMID 15772906, 19926922]; ADCYAP1R1 [PMID 15772906, 19926922]; ADIPOQ [PMID 15772906, 19081562]; ADRA1A [PMID 12471042, 19419905]; AGL [PMID 838844, 24700805]; AGT [PMID 838844, 1890151, 16003179]; AHR [PMID 838844, 8738555]; AKR1C3 [PMID 15772906, 19010312, 20036328]; AKR1C4 [PMID 15772906, 21570127]; ALDH5A1 [PMID 10657535, 17438226]; ARF6 [PMID 12471042, 16280360]; BMP15 [PMID 15772906, 22366471]; BMP2 [PMID 15772906, 20639315, 23313114]; CA1 [PMID 12915731, 23720494]; CGA [PMID 15772906, 19501113, 20378682, 20926582, 22451503]; CGB3 [PMID 8263139, 15772906, 16085667, 18191855, 18832102, 19368227 and 13 more]; CGB5 [PMID 8263139, 15772906, 16085667, 18191855, 18832102, 19368227 and 13 more]; CGB8 [PMID 8263139, 15772906, 16085667, 18191855, 18832102, 19368227 and 13 more]; COMT [PMID 15288375, 15772906]; CRH [PMID 15772906, 17170093]; CX3CL1 [PMID 15772906, 18292196]; CYP11A1 [PMID 11502818, 15772906, 15819722]; CYP17A1 [PMID 3008584, 18645707]; CYP19A1 [PMID 9435150, 15772906, 16024248, 16030167, 16054388, 16569475 and 4 more]; CYP1A1 [PMID 15772906, 31374317].
GH1 has its state changed by CYP2C19 [PMID 9714305, 15772906]; DEK [PMID 838844, 28558019]; EGF [PMID 1502195, 12915731]; ESR1 [PMID 838844, 15772906, 16061840, 31520823]; ESRRA [PMID 15772906, 20351196]; F2 [PMID 12471042, 15772906, 16051184, 22207716]; F2R [PMID 15772906, 22207716]; F2RL3 [PMID 15772906, 22207716]; FAM66C [PMID 838844, 34418280]; FASN [PMID 838844, 1890151, 26670611]; FGF21 [PMID 838844, 15902306]; FGF8 [PMID 15772906]; FGF9 [PMID 15772906, 22798350, 22872763]; FLG [PMID 838844, 1890151, 24061166]; FSHB [PMID 8263139, 15772906, 17028438, 17099214, 17656051, 18325989 and 23 more]; G3BP1 [PMID 838844, 35945655]; GDF9 [PMID 15772906, 22366471]; GNRH1 [PMID 15772906, 19261682]; GSTA1 [PMID 15772906, 23650189]; GSTA3 [PMID 15772906, 18426392, 23650189]; HCAR2 [PMID 838844, 1890151, 20363624]; HNF1B [PMID 838844, 32623698]; HSD17B1 [PMID 15772906, 16054388, 18855374]; HSD17B12 [PMID 15772906, 16166196, 17280614, 17641292]; HSD17B2 [PMID 15772906, 16054388].
GH1 has its state changed by HSD17B4 [PMID 15772906, 16054388]; HSD17B7 [PMID 15772906, 16054388]; HSD3B1 [PMID 15772906, 16054388]; HSPA1B [PMID 12915731, 16513158]; IFNA1 [PMID 12915731, 16005709]; IFNA13 [PMID 12915731, 16005709]; IFNG [PMID 12915731, 19306086]; IGF1 [PMID 838844, 15772906, 17656051, 19081562, 21239528, 21315524 and 6 more]; IGF2 [PMID 15772906, 24055520]; IL1A [PMID 1502195, 9278552, 12915731]; IL1B [PMID 1502195, 12915731]; IL6 [PMID 12915731, 16513158, 20471814, 21333594]; INS [PMID 838844, 1890151, 3511099, 7956951, 8725009, 8895337 and 22 more]; KCND2 [PMID 838844, 34418280]; LEP [PMID 10965932, 12915731, 15772906, 19849856]; LEPR [PMID 15772906, 19849856]; LHB [PMID 8263139, 15772906, 16740971, 17154301, 19394185, 19617652 and 9 more]; LPL [PMID 838844, 1890151, 11786490, 20628023]; MCOLN1 [PMID 12915731, 20864526]; MIR182 [PMID 12915731, 22045813]; MIR183 [PMID 12915731, 22045813]; MIR23B [PMID 838844, 34418280]; MIR96 [PMID 12915731, 22045813]; NAMPT [PMID 15772906, 23315983]; NAT2 [PMID 838844].
GH1 has its state changed by NBDY [PMID 12915731, 23720494]; NGB [PMID 12915731, 19154338]; NOG [PMID 15772906, 20639315]; NR0B2 [PMID 838844, 22062806]; NR1I2 [PMID 838844, 24204015, 26616219]; NR3C1 [PMID 3008584, 17716631]; NR5A1 [PMID 15772906, 20045459]; NUPR1 [PMID 838844, 16822955]; PAEP [PMID 15772906, 15852231]; PAPPA [PMID 15772906, 20130263]; PEBP1 [PMID 838844, 1890151, 26670611]; PKM [PMID 838844, 22574221]; PLTP [PMID 838844, 1890151]; POMC [PMID 15772906, 19489000, 21332028]; PON2 [PMID 838844, 16185677]; PPARA [PMID 838844, 20404010]; PPARG [PMID 838844, 1890151, 26670611, 32623698]; PPCDC [PMID 12915731, 23720494]; PRL [PMID 2943108, 12650681, 15772906]; PSEN1 [PMID 12915731, 21239495]; RAD50 [PMID 15772906, 21520325]; RBP4 [PMID 838844, 31228551]; RETN [PMID 838844, 14671216]; RNASEL [PMID 838844, 24651439]; SGK2 [PMID 838844, 24204015].
GH1 has its state changed by SLC11A2 [PMID 12915731, 19306086]; SLC2A1 [PMID 838844, 21265952, 23615963]; SLC30A1 [PMID 12915731, 18615482]; SLC30A2 [PMID 12915731, 17065149, 17126599, 17349999, 19494234, 19496757]; SLC30A3 [PMID 12915731, 17349999]; SLC30A5 [PMID 12915731, 17234632]; SLC30A8 [PMID 12915731, 16984975]; SLC39A1 [PMID 11301334, 12888280, 12915731, 14525987, 15322118, 17126599 and 1 more]; SLC39A4 [PMID 12801924, 12915731, 14709598, 15322118, 17126599, 17202136]; SLC39A6 [PMID 12839489, 12915731, 17126599, 18272141]; SLC39A8 [PMID 12915731, 18390834]; SLC5A1 [PMID 838844, 23927891]; SMAD2 [PMID 15772906]; SMAD3 [PMID 15772906]; SULT1E1 [PMID 15772906]; TGFB1 [PMID 15772906, 18511507, 18635743]; TNF [PMID 838844, 7532385, 7956951, 12915731, 15772906, 16030167 and 5 more]; TRPM7 [PMID 12915731, 30770447]; TRPV5 [PMID 12915731, 23968883]; TRPV6 [PMID 12915731, 21146870]; UCP1 [PMID 838844, 1890151, 26670611]; VIP [PMID 15772906, 19926922]; YWHAZ [PMID 838844, 35945655].
GH1 is affected by 17alpha-ethynylestradiol [PMID 10843175, 11172797]; 17beta-estradiol [PMID 10843175, 11408345, 15772906, 15860553, 17272397]; 2,2,2-trifluoroethanol [PMID 11064379]; 4-hydroxybutyric acid [PMID 10657535]; ATP [PMID 12471042]; Clonidine [PMID 707001, 2568210, 3007707, 6150000, 6248808, 15099682 and 1 more]; Glucose [PMID 838844]; Guanfacine [PMID 6150000]; L-dopa [PMID 6122169, 8867520]; Zinc deficiency [PMID 12915731]; afimoxifene [PMID 17272397]; apomorphine [PMID 993808, 8889285]; benzo[a]pyrene [PMID 27901495]; beta-naphthoflavone [PMID 32858204]; bromocriptine [PMID 772175, 3226523, 3745407, 7293648, 19420816]; butan-1-ol [PMID 11064379]; butan-2-ol [PMID 11064379]; cocaine [PMID 9413023, 10657535]; colforsin daropate hydrochloride [PMID 19952226]; corticotropin [PMID 3008584]; cortisol [PMID 15833589]; cyproheptadine [PMID 642945]; ethanol [PMID 11064379]; ethylene glycol [PMID 11064379]; ionomycin [PMID 12471042].
GH1 is affected by levonorgestrel [PMID 11172797]; octreotide [PMID 1516598, 1518433, 1561523, 1682667, 1683947, 2042694 and 12 more]; phenylarsine oxide [PMID 12471042]; pioglitazone [PMID 30031879]; progesterone [PMID 15772906]; propan-1-ol [PMID 11064379]; propan-2-ol [PMID 11064379]; propane-1,2-diol [PMID 11064379]; raloxifene hydrochloride [PMID 17272397]; tert-butanol [PMID 11064379]; valproic acid [PMID 29154799].
GH1 is in a complex with PRLR.